MNXR192413: 7,8-dihydronepterin 2' :3'-cyclicphosphate hydrolase

Reaction: 7,8-dihydronepterin 2' :3'-cyclicphosphate + H2O = Dihydroneopterin phosphate
Not balanced or not checked.
Compounds:
- 7,8-dihydronepterin 2' :3'-cyclicphosphate (MNXM114350; biggM:dhp23cp)
- H2O (WATER; mnx:WATER), H2O, charge 0, SMILES [H]O[H]
- Dihydroneopterin phosphate (MNXM1364434; seedM:cpd03521), C9H12N5O7P, charge -2, SMILES NC1=NC(=O)C2=C(NCC(C(=O)[C@H](O)COP(=O)([O-])[O-])N2)N1

The same reaction in each source database:
- ModelSEED rxn10490 (7,8-dihydronepterin 2' :3'-cyclicphosphate hydrolase; DHPCPH): H2O + 7,8-dihydronepterin 2' :3'-cyclicphosphate = H+ + Dihydroneopterin phosphate
